Participants:
- prekainate [prekainate(1−)]: CHEBI:170011; formula C10H16NO4, charge -1; SMILES CC(C)=CC[NH2+][C@@H](CCC(=O)[O-])C(=O)[O-]
- 2-oxoglutarate [2-oxoglutarate(2−)]: CHEBI:16810; formula C5H4O5, charge -2; SMILES O=C([O-])CCC(=O)C(=O)[O-]
- O2 [dioxygen]: CHEBI:15379; formula O2, charge 0; SMILES O=O
- kainate [kainate(1−)]: CHEBI:156548; formula C10H14NO4, charge -1; SMILES C=C(C)[C@H]1C[NH2+][C@H](C(=O)[O-])[C@H]1CC(=O)[O-]
- succinate [succinate(2−)]: CHEBI:30031; formula C4H4O4, charge -2; SMILES O=C([O-])CCC(=O)[O-]
- CO2 [carbon dioxide]: CHEBI:16526; formula CO2, charge 0; SMILES O=C=O
- H2O [water]: CHEBI:15377; formula H2O, charge 0; SMILES O
Reaction SMILES (left to right): CC(C)=CC[NH2+][C@@H](CCC(=O)[O-])C(=O)[O-].O=C([O-])CCC(=O)C(=O)[O-].O=O>>C=C(C)[C@H]1C[NH2+][C@H](C(=O)[O-])[C@H]1CC(=O)[O-].O=C([O-])CCC(=O)[O-].O=C=O.[H]O[H]
Status: approved, chemically balanced.

Enzymes curated in Swiss-Prot (1 proteins, 1 organisms):
- Digenea simplex (Marine red alga) (Conferva simplex): kabC, Alpha-ketoglutarate dependent kainoid synthase (A0A4D6IA61; physiological direction left-to-right; experimental; PMID:30995339)

Literature: PMID:30995339

These participants make up RHEA:67480: prekainate + 2-oxoglutarate + O2 = kainate + succinate + CO2 + H2O
Cross-references: MetaCyc RXN-20851
